Pathway figure: Formative process and mechanism of action of CLPs-miR-103a-2-5p
Paper: CLPs-miR-103a-2-5p inhibits proliferation and promotes cell apoptosis in AML cells by targeting LILRB3 and Nrf2/HO-1 axis, regulating CD8 + T cell response. Qingyan Cen, et al. J Transl Med. 2024;22(NA). PMC10938737, F10
Candidate Homo sapiens genes, from OCR of the figure and alias matching: SLC29A1, LILRB3, LILRA6, HMOX1, GABPA, NFE2L2, MAP6, NFKB1

Caption: Diagram of the formative process and mechanism of action of CLPs-miR-103a-2-5p. CLPs-miR-103a-2-5p are synthesized by the thin-film hydration method. Firstly, cationic liposomes are synthesized by assembly with DOTAP, DSPC, cholesterol, and DSPE-PEG. Then, liposomes and miR-103a-2-5p are mixed by oscillation. MiR-103a-2-5p suppresses the expression of LILRB3, resulting in the promotion of AML cell apoptosis and T-cell antitumor immune responses. Meanwhile, miR-103a-2-5p downregulates Nrf2/HO-1 pathway activity, inhibiting intracellular GSH levels and promoting ROS production, thereby causing tumor cell apoptosis
